HOXA9 (homeobox A9)
Homo sapiens, CollecTRI

Content: signed transcription factor to target gene interactions collected from curated and text-mined resources

Activated targets (12):
- ARHGEF1 (Rho guanine nucleotide exchange factor 1): TRRUST; PMID 17379095
- CDH5 (cadherin 5): ExTRI, GEREDB; PMID 15928198
- CREB1 (cAMP responsive element binding protein 1): NTNU curated; PMID 19620287
- CYBB (cytochrome b-245 beta chain): ExTRI, NTNU curated; PMID 15681849
- FGF2 (fibroblast growth factor 2): ExTRI, NTNU curated; PMID 24089521
- ID2 (inhibitor of DNA binding 2): GEREDB, TRRUST; PMID 20565746
- IGF1 (insulin like growth factor 1): SIGNOR; PMID 25252870
- IGF1R (insulin like growth factor 1 receptor): GEREDB; PMID 18337761
- MSI2 (musashi RNA binding protein 2): GEREDB, SIGNOR; PMID 20639863, 20805843
- MYCN (MYCN proto-oncogene, bHLH transcription factor): SIGNOR, TRRUST; PMID 21261500
- PIM1 (Pim-1 proto-oncogene, serine/threonine kinase): ExTRI, GOA, SIGNOR; PMID 17327400
- PKNOX1 (PBX/knotted 1 homeobox 1): NTNU curated; PMID 19620287

Repressed targets (4):
- MEF2C (myocyte enhancer factor 2C): SIGNOR; PMID 21261500
- NFKB1 (nuclear factor kappa B subunit 1): TRRUST; PMID 18068911
- RELA (RELA proto-oncogene, NF-kB subunit): TRRUST; PMID 18068911
- SPP1 (secreted phosphoprotein 1): ExTRI, NTNU curated, TFactS; PMID 11042172, 21294585

Targets with no sign in the literature, counted as activated by default (24):
- EPHB4 (EPH receptor B4): ExTRI, HTRI; PMID 14764452
- KDR (kinase insert domain receptor): ExTRI; PMID 15928198
- KRAS (KRas proto-oncogene, GTPase): ExTRI; PMID 19710696
- CDH3 (cadherin 3): TRRUST; PMID 25023983
- PTEN (phosphatase and tensin homolog): ExTRI; PMID 22934838
- VEZF1 (vascular endothelial zinc finger 1): ExTRI; PMID 23921720
- SELE (selectin E): ExTRI, TRRUST; PMID 17452460, 22269951
- MYB (MYB proto-oncogene, transcription factor): GEREDB; PMID 18337761, 20093773
- VCAM1 (vascular cell adhesion molecule 1): TRRUST; PMID 22269951
- HOXB4 (homeobox B4): ExTRI; PMID 25082879
- SHOX (SHOX homeobox): ExTRI, TRRUST; PMID 23028966
- EIF4E (eukaryotic translation initiation factor 4E): ExTRI; PMID 15657436
- CD34 (CD34 molecule): ExTRI; PMID 22934838
- BRCA1 (BRCA1 DNA repair associated): GEREDB; PMID 20389018
- SETBP1 (SET binding protein 1): ExTRI; PMID 22566606
- PRDM16 (PR/SET domain 16): ExTRI; PMID 25082879
- MEIS1 (Meis homeobox 1): NTNU curated; PMID 19620287
- ODC1 (ornithine decarboxylase 1): ExTRI; PMID 15657436
- HOXA10 (homeobox A10): ExTRI; PMID 15681849
- RASSF1 (Ras association domain family member 1): ExTRI; PMID 17029216, 17968314
- SCMH1 (Scm polycomb group protein homolog 1): ExTRI; PMID 23207902
- HOXA9 (homeobox A9): ExTRI; PMID 18068911, 23921720, 23982216, 23994619
- FLT3 (fms related receptor tyrosine kinase 3): ExTRI, NTNU curated; PMID 16648484, 20971928
- DACH1 (dachshund family transcription factor 1): ExTRI; PMID 22902925
